E3 ubiquitin ligase: Trim65 (tripartite motif-containing 65)
Species: Mus musculus
Database: UbiBrowser, known E3 ligase substrates
Description: E3 family: RING

Substrates (2):
- Dusp6 (dual specificity phosphatase 6): TRIM65 promoted the cell proliferation and invasion of EMS cells via the ERK1/2/C-myc pathway through ubiquitination of DUSP6; PMID 33146694
- Arhgap35 (Rho GTPase activating protein 35): Ubiquitin ligase TRIM65 promotes colorectal cancer metastasis by targeting ARHGAP35 for protein degradation; PMID 31332286
